Runx1t1: innate immunity interactions
Curated in InnateDB. Organism: Mus musculus.

Runx1t1 physically associates with Lat2 promoter (physical association; Lat2 DNA). chromatin immunoprecipitation assay, microglial cell, brain, PMID 24586690